Kinase: Eif2ak2 (eukaryotic translation initiation factor 2-alpha kinase 2)
Species: Rattus norvegicus
Database: PhosphoSitePlus kinase-substrate dataset
Notation: residue and position, then seven residues on each side, with modifiable residues in lower case

Substrates (1):
- Eif2s1 (eukaryotic translation initiation factor 2 subunit alpha): S52 MILLSELsRRRIRSI in S1 (in vitro, human kinase)
